Pathway figure: Mechanism Pathway for Anti-Markovnikov Thiol–ene Reaction; (B) Thiol–Ene Reaction between Thioglycosides and Terminal Alkenes
Paper: Exploring Metal-Free Click Reactions: New Frontiers
in Glycochemistry and Bioconjugation. Pedro Ramírez-López, et al. Bioconjug Chem. 2025 Jul 17;36(8). PMC12371699, F1

Caption: (A) Mechanism Pathway for Anti-Markovnikov Thiol–ene Reaction; (B) Thiol–Ene Reaction between Thioglycosides and Terminal Alkenes
